Organism: Homo sapiens
Source: HGNC, mainclass

Members (3):
1. MAPRE1, MAPRE2, MAPRE3

Category: Microtubule associated protein RP/EB family